dcp1
Schizosaccharomyces pombe, Gene Ontology annotations (PomBase)

Regulator gene: SPBC3B9.21, mRNA-decapping complex regulatory subunit Dcp1

Activated targets (1):
- dcp2 (SPAC19A8.12), mRNA-decapping complex catalytic subunit Dcp2: target of mRNA phosphatase activator activity, direct assay, PMID 16341225; target of mRNA phosphatase activator activity, direct assay, PMID 18280239; target of mRNA phosphatase activator activity, direct assay, PMID 22323607; target of mRNA phosphatase activator activity, direct assay, PMID 27183195
